MNXR150079: 2-hydroxyisoflavanone synthase

Reaction: (2R,3S)-2,4',5,7-tetrahydroxyisoflavanone + an oxidized flavin + H2O = a reduced flavin + O2 + (2S)-naringenin
Not balanced or not checked.
Compounds:
- (2R,3S)-2,4',5,7-tetrahydroxyisoflavanone (MNXM2322; metacycM:CPD-3161), C15H12O6, charge 0, SMILES O=C1C2=C(O)C=C(O)C=C2O[C@@H](O)[C@@H]1C1=CC=C(O)C=C1
- an oxidized flavin (MNXM729100; chebi:60531), C12H8N4O2*, charge -1, SMILES [*]N1C2=CC(C)=C(C)C=C2N=C2C(=O)[N-]C(=O)N=C21
- H2O (WATER; mnx:WATER), H2O, charge 0, SMILES [H]O[H]
- a reduced flavin (MNXM728238; chebi:62787), C12H11N4O2*, charge 0, SMILES [*]N1C2=CC(C)=C(C)C=C2NC2=C1NC(=O)NC2=O
- O2 (MNXM735438; chebi:15379), O2, charge 0, SMILES O=O
- (2S)-naringenin (MNXM738152; chebi:17846), C15H12O5, charge 0, SMILES O=C1C[C@@H](C2=CC=C(O)C=C2)OC2=CC(O)=CC(O)=C12
EC numbers: 1.14.14.87 (2-hydroxyisoflavanone synthase)

The same reaction in each source database:
- MetaCyc RXN-1541: (2S)-naringenin + dioxygen + a reduced [NADPH-hemoprotein reductase] => (2R,3S)-2,4',5,7-tetrahydroxyisoflavanone + an oxidized [NADPH-hemoprotein reductase] + H2O
